Reaction: malonyl-CoA + 3 H(+) + L-glutamine + ATP + H2O = diphosphate + malonamoyl-CoA + AMP + L-glutamate
Mass and charge balanced.
Compounds:
- malonyl-CoA (MNXM1106093; chebi:57384), C24H33N7O19P3S, charge -5, SMILES CC(C)(COP(=O)([O-])OP(=O)([O-])OC[C@H]1O[C@@H](N2C=NC3=C2N=CN=C3N)[C@H](O)[C@@H]1OP(=O)([O-])[O-])[C@@H](O)C(=O)NCCC(=O)NCCSC(=O)CC(=O)[O-]
- H(+) (MNXM1; mnx:PROTON), H, charge 1, SMILES [H+]
- L-glutamine (MNXM37; chebi:58359), C5H10N2O3, charge 0, SMILES NC(=O)CC[C@H]([NH3+])C(=O)[O-]
- ATP (MNXM3; chebi:30616), C10H12N5O13P3, charge -4, SMILES NC1=NC=NC2=C1N=CN2[C@@H]1O[C@H](COP(=O)([O-])OP(=O)([O-])OP(=O)([O-])[O-])[C@@H](O)[C@H]1O
- H2O (WATER; mnx:WATER), H2O, charge 0, SMILES [H]O[H]
- diphosphate (MNXM11; chebi:33019), HO7P2, charge -3, SMILES [H]OP(=O)([O-])OP(=O)([O-])[O-]
- malonamoyl-CoA (MNXM6324; chebi:28334), C24H39N8O18P3S, charge 0, SMILES CC(C)(COP(=O)(O)OP(=O)(O)OC[C@H]1O[C@@H](N2C=NC3=C2N=CN=C3N)[C@H](O)[C@@H]1OP(=O)(O)O)[C@@H](O)C(=O)NCCC(=O)NCCSC(=O)CC(N)=O
- AMP (MNXM728294; chebi:456215), C10H12N5O7P, charge -2, SMILES NC1=NC=NC2=C1N=CN2[C@@H]1O[C@H](COP(=O)([O-])[O-])[C@@H](O)[C@H]1O
- L-glutamate (MNXM741173; chebi:29985), C5H8NO4, charge -1, SMILES [NH3+][C@@H](CCC(=O)[O-])C(=O)[O-]

The same reaction in each source database:
- KEGG: ATP + Malonyl-CoA + L-Glutamine + H2O <=> AMP + Diphosphate + Malonamoyl-CoA + L-Glutamate
- MetaCyc: malonyl-CoA + L-glutamine + ATP + H2O => malonamoyl-CoA + L-glutamate + AMP + diphosphate + H+
- ModelSEED: H2O + ATP + L-Glutamine + Malonyl-CoA = PPi + AMP + L-Glutamate + 2 H+ + Malonamoyl-CoA

Names: malonyl-CoA:L-glutamine amido-ligase (AMP-forming); R09195
EC numbers: 6.3.5.-; 6.3.5.M2
Source identifiers: KEGG R09195, MetaCyc RXN-17973, ModelSEED rxn16057
MetaNetX MNXR112632
